A KEGG ortholog group

## Pathways
  Lysosome (map04142)
  Amyotrophic lateral sclerosis (map05014)
  Pathways of neurodegeneration - multiple diseases (map05022)

## Diseases
  Amyotrophic lateral sclerosis (ALS) (H00058)
  Charcot-Marie-Tooth disease (H00264)
  Hereditary spastic paraplegia (H00266)

## Functional classification
  KEGG Orthology (KO) > Brite Hierarchies > Protein families: genetic information processing > DNA repair and recombination proteins
  DNA repair and recombination proteins > Eukaryotic type > DSBR (double strand breaks repair) > HR (homologous recombination) > Other HR factors

The ortholog described above: spatacsin
KEGG ortholog K19026
Symbol: SPG11

## Genes in model organisms
  Homo sapiens (human): SPG11
  Mus musculus (house mouse): Spg11
  Drosophila melanogaster (fruit fly): CG13531
  Arabidopsis thaliana (thale cress): AT4G39420
  Rattus norvegicus (rat): Spg11
  Danio rerio (zebrafish): spg11
  Oryza sativa japonica (Japanese rice): 4325331

## References
  Slabicki M et al. A genome-scale DNA repair RNAi screen identifies SPG48 as a novel gene associated with hereditary spastic paraplegia. PLoS Biol 8:e1000408 (2010) doi:10.1371/journal.pbio.1000408
  Stevanin G et al. Mutations in SPG11, encoding spatacsin, are a major cause of spastic paraplegia with thin corpus callosum. Nat Genet 39:366-72 (2007) doi:10.1038/ng1980
